KRT36: pathway-derived functional interactions
Reactome functional interaction network. Organism: Homo sapiens.

- KRT36 is functionally linked, without direction, to [same complex, shared input] KRT1, KRT2, KRT3, KRT4, KRT5, KRT6A, KRT6B, KRT6C, KRT7, KRT71, KRT72, KRT73, KRT74, KRT75, KRT76, KRT77, KRT78, KRT79, KRT8, KRT80, KRT81, KRT82, KRT83, KRT84, KRT85, KRT86.